UDP-3-O-(3-hydroxyacyl)glucosamine N-acyltransferase
EC 2.3.1.191
Class: Transferases > Acyltransferases > Transferring groups other than aminoacyl groups
Systematic name: (3R)-3-hydroxyacyl-[acyl-carrier protein]:UDP-3-O-[(3R)-3-hydroxyacyl]-alpha-D-glucosamine N-acyltransferase
Also called: lpxD (gene name); UDP-3-O-acyl-glucosamine N-acyltransferase; UDP-3-O-(R-3-hydroxymyristoyl)-glucosamine N-acyltransferase; acyltransferase LpxD; acyl-ACP:UDP-3-O-(3-hydroxyacyl)-GlcN N-acyltransferase; firA (gene name); (3R)-3-hydroxymyristoyl-[acyl-carrier protein]:UDP-3-O-[(3R)-3-hydroxymyristoyl]-alpha-D-glucosamine N-acetyltransferase; UDP-3-O-(3-hydroxymyristoyl)glucosamine N-acyltransferase; (3R)-3-hydroxytetradecanoyl-[acyl-carrier protein]:UDP-3-O-[(3R)-3-hydroxytetradecanoyl]-alpha-D-glucosamine N-acetyltransferase

Reaction:
a (3R)-3-hydroxyacyl-[acyl-carrier protein] + a UDP-3-O-[(3R)-3-hydroxyacyl]-alpha-D-glucosamine = a UDP-2-N,3-O-bis[(3R)-3-hydroxyacyl]-alpha-D-glucosamine + a holo-[acyl-carrier protein]

Reactions in KEGG:
UDP-3-O-(3-hydroxytetradecanoyl)-D-glucosamine + (3R)-3-Hydroxytetradecanoyl-[acyl-carrier protein] <=> UDP-2,3-bis(3-hydroxytetradecanoyl)glucosamine + Acyl-carrier protein (R04550)
(3R)-3-Hydroxyacyl-[acyl-carrier protein] + UDP-3-O-[(3R)-3-hydroxyacyl]-alpha-D-glucosamine <=> UDP-2-N,3-O-bis[(3R)-3-hydroxyacyl]-alpha-D-glucosamine + Acyl-carrier protein (R12803)

Substrates:
(3R)-3-hydroxyacyl-[acyl-carrier protein]; UDP-3-O-[(3R)-3-hydroxyacyl]-alpha-D-glucosamine

Products:
UDP-2-N,3-O-bis[(3R)-3-hydroxyacyl]-alpha-D-glucosamine; holo-[acyl-carrier protein]

Pathways:
Lipopolysaccharide biosynthesis (map00540)
Metabolic pathways (map01100)

Comment:
The enzyme catalyses a step of lipid A biosynthesis. LpxD from Escherichia coli prefers (3R)-3-hydroxytetradecanoyl-[acyl-carrier protein] [3], but it does not have an absolute specificity for 14-carbon hydroxy fatty acids, as it can transfer other fatty acids, including odd-chain fatty acids, if they are available to the organism [5].

Orthologs:
UDP-3-O-[3-hydroxymyristoyl] glucosamine N-acyltransferase (lpxD, K02536): Arabidopsis LpxD1, LpxD2; E. coli lpxD

History:
EC 2.3.1.191 created 2010, modified 2021

References:
Kelly TM et al. The firA gene of Escherichia coli encodes UDP-3-O-(R-3-hydroxymyristoyl)-glucosamine N-acyltransferase. The third step of endotoxin biosynthesis. J Biol Chem 268:19866-74 (1993) PMID:8366125
Buetow L et al. Structure and reactivity of LpxD, the N-acyltransferase of lipid A biosynthesis. Proc Natl Acad Sci U S A 104:4321-6 (2007) PMID:17360522
Bartling CM and Raetz CR. Steady-state kinetics and mechanism of LpxD, the N-acyltransferase of lipid A biosynthesis. Biochemistry 47:5290-302 (2008) PMID:18422345
Bainbridge BW et al. Acyl chain specificity of the acyltransferases LpxA and LpxD and substrate availability contribute to lipid A fatty acid heterogeneity in Porphyromonas gingivalis. J Bacteriol 190:4549-58 (2008) PMID:18456814
Bartling CM and Raetz CR. Crystal structure and acyl chain selectivity of Escherichia coli LpxD, the N-acyltransferase of lipid A biosynthesis. Biochemistry 48:8672-83 (2009) PMID:19655786
Badger J et al. Structure determination of LpxD from the lipopolysaccharide-synthesis pathway of Acinetobacter baumannii. Acta Crystallogr Sect F Struct Biol Cryst Commun 69:6-9 (2013) PMID:23295477
Kroeck KG et al. Discovery of dual-activity small-molecule ligands of Pseudomonas aeruginosa LpxA and LpxD using SPR and X-ray crystallography. Sci Rep 9:15450 (2019) PMID:31664082
